MNXR114099: 3-hexenol:NAD+ oxidoreductase

Reaction: NADH (MNXM10) + H(+) (MNXM1) + (3Z)-hexenal (MNXM734892) = (3Z)-hex-3-en-1-ol (MNXM1108072) + NAD(+) (MNXM8)
Mass and charge balanced.
EC numbers: 1.1.1.1 (alcohol dehydrogenase)

The same reaction in each source database:
- KEGG R10783 (3-hexenol:NAD+ oxidoreductase): 3-Hexenal + NADH + H+ <=> 3-Hexenol + NAD+
- MetaCyc RXN-1347: (3Z)-hex-3-en-1-ol + NAD+ <= (3Z)-hexenal + NADH + H+
- ModelSEED rxn19090 (RXN-1347.c): NAD + 3-Hexenol = NADH + H+ + 3-Hexenal
